# ppapdc1b, phosphatidic acid phosphatase type 2 domain containing 1B (Danio rerio)

Lipid-related gene in the LIPID MAPS Proteome Database (LMP011801). Gene ID 431758. UniProt Q6GMH7.

Synonyms: fc49c04; zgc:92365; wu:fc49c04
GO function: phosphatidate phosphatase activity (IEA)
GO process: phospholipid dephosphorylation (IEA)
GO component: membrane (IEA)
Domains: Phosphatidate phosphatase PPAPDC1A/PPAPDC1B; Phosphatidic acid phosphatase type 2/haloperoxidase